Curated chemical-gene interactions, Comparative Toxicogenomics Database
Organism: organism not stated

The compound results in decreased secretion of protein:
- EDN1 (PMID 9920814)
- TNF (PMID 21484566)

The compound binds to protein:
- PPARA (PMID 18274627)
- PPARG (PMID 16573735)

The compound results in increased expression of protein:
- ADIPOQ (PMID 20415685)

The compound affects the susceptibility to protein:
- INS (PMID 20415685)

The compound results in increased activity of protein:
- PPARG (PMID 16023994)

Interactions in context:
- the compound inhibits the reaction [AGT protein alternative form results in increased activity of RELA protein] (PMID 18660453)
- the compound inhibits the reaction [AGT protein alternative form results in increased expression of IL18 mRNA] (PMID 18660453)
- the compound inhibits the reaction [EDN1 protein results in increased activity of RELA protein] (PMID 18660453)
- the compound inhibits the reaction [EDN1 protein results in increased expression of IL18 mRNA] (PMID 18660453)
- the compound binds to and results in decreased activity of PPARG protein (PMID 12676649)
- the compound binds to and results in increased activity of PPARG protein (PMID 11172467, 11687581, 15381068)

Effects on cell and tissue processes:
- the compound results in decreased response to mycotoxin (PMID 35792220)
- [the compound results in decreased response to mycotoxin] which results in decreased susceptibility to T-2 Toxin (PMID 35792220)

Compound: Pioglitazone (MeSH D000077205)
